RANBP9 (RAN binding protein 9)
Homo sapiens, PhosphoSitePlus regulatory sites

Protein type: Adaptor/scaffold; GAP; GAP, Ras; Nuclear receptor co-regulator
UniProt: Q96S59

Modified sites with a known effect (2):
- S181 phosphorylation: KFSYIGLsQNNLRVH | function: intracellular localization | note: nuclear accumulation | PMID 26943034
- S603 phosphorylation: TEMEVDSsQLRRQLC | domain CTLH | function: intracellular localization | note: nuclear accumulation | PMID 26943034
